dendrothelin A biosynthetic gene cluster (FunBGCs FBGC00644)

Organism: Dendrothele bispora CBS 962.96
Core enzymes: RiPP PP

Genes, in cluster order
- DbiP (K435DRAFT_871165; THU83553.1): prolyl oligopeptidase DbiP
- K435DRAFT_971512 (THU83554.1): cytochrome P450 monooxygenase K435DRAFT_971512
- K435DRAFT_733899 (THU83555.1): acyltransferase K435DRAFT_733899
- DbiMA (K435DRAFT_765759; THU83556.1): methyltransferase/dendrothelin proprotein DbiMA
- K435DRAFT_425347 (THU83557.1): hypothetical protein K435DRAFT_425347
- K435DRAFT_784138 (THU83559.1): acyltransferase K435DRAFT_784138
- K435DRAFT_971516 (THU83560.1): hypothetical protein K435DRAFT_971516
- K435DRAFT_971517 (THU83561.1): cytochrome P450 monooxygenase K435DRAFT_971517
- K435DRAFT_843994 (THU83562.1): cytochrome P450 monooxygenase K435DRAFT_843994

References: PMID 33574430, doi:10.1038/s41598-021-83106-2